(2Z,4E,6E,8E)-3,7-dimethyl-9-(2,6,6-trimethylcyclohex-1-en-1-yl)nona-2,4,6,8-tetraenal (cpd23916) in ModelSEED biochemistry

formula C20H28O, charge 0, mass 284.0; SMILES CC1=C(/C=C/C(C)=C/C=C/C(C)=C\C=O)C(C)(C)CCC1; InChIKey NCYCYZXNIZJOKI-HWCYFHEPSA-N

Synonyms: (13cis)-retinal; 13-cis-retinal; 13-cis-retinaldehyde; RETINAL

MetaCyc CPD-13525; ChEBI 45487

Formed in:
- NAD + 13-cis-Retinol <=> NADH + H+ + (2Z,4E,6E,8E)-3,7-dimethyl-9-(2,6,6-trimethylcyclohex-1-en-1-yl)nona-2,4,6,8-tetraenal (rxn23014, EC 1.1.1.-)
- NADP + 13-cis-Retinol <=> NADPH + H+ + (2Z,4E,6E,8E)-3,7-dimethyl-9-(2,6,6-trimethylcyclohex-1-en-1-yl)nona-2,4,6,8-tetraenal (rxn53788)
Consumed in:
- H2O + NAD + (2Z,4E,6E,8E)-3,7-dimethyl-9-(2,6,6-trimethylcyclohex-1-en-1-yl)nona-2,4,6,8-tetraenal => NADH + 2 H+ + 13-cis-retinoate (rxn56291)